Organism: Homo sapiens

Receptors in cell-cell communication lists:
1. GRIA1 (Glutamate receptor 1): listed by CellPhoneDB v5; Signaling by Glutamate; ligand-receptor
2. GRIA2 (Glutamate receptor 2): listed by CellPhoneDB v5; Signaling by Glutamate; ligand-receptor
3. GRIA3 (Glutamate receptor 3): listed by CellPhoneDB v5; Signaling by Glutamate; ligand-receptor
4. GRIA4 (Glutamate receptor 4): listed by CellPhoneDB v5; Signaling by Glutamate; ligand-receptor
5. GRIK1 (Glutamate receptor ionotropic, kainate 1): listed by CellPhoneDB v5; Signaling by Glutamate; ligand-receptor
6. GRIK1+GRIK4: listed by CellPhoneDB v5; Signaling by Glutamate; ligand-receptor
7. GRIK1+GRIK5: listed by CellPhoneDB v5; Signaling by Glutamate; ligand-receptor
8. GRIK2 (Glutamate receptor ionotropic, kainate 2): listed by CellPhoneDB v5; Signaling by Glutamate; ligand-receptor
9. GRIK2+GRIK4: listed by CellPhoneDB v5; Signaling by Glutamate; ligand-receptor
10. GRIK2+GRIK5: listed by CellPhoneDB v5; Signaling by Glutamate; ligand-receptor
11. GRIK3 (Glutamate receptor ionotropic, kainate 3): listed by CellPhoneDB v5; Signaling by Glutamate; ligand-receptor
12. GRIK3+GRIK4: listed by CellPhoneDB v5; Signaling by Glutamate; ligand-receptor
13. GRIK3+GRIK5: listed by CellPhoneDB v5; Signaling by Glutamate; ligand-receptor
14. GRIN1+GRIN2A: listed by CellPhoneDB v5; Signaling by Glutamate; ligand-receptor
15. GRIN1+GRIN2B: listed by CellPhoneDB v5; Signaling by Glutamate; ligand-receptor
16. GRIN1+GRIN2C: listed by CellPhoneDB v5; Signaling by Glutamate; ligand-receptor
17. GRIN1+GRIN2D: listed by CellPhoneDB v5; Signaling by Glutamate; ligand-receptor
18. GRM1 (Metabotropic glutamate receptor 1): listed by CellPhoneDB v5; Signaling by Glutamate; ligand-receptor
19. GRM2 (Metabotropic glutamate receptor 2): listed by CellPhoneDB v5; Signaling by Glutamate; ligand-receptor
20. GRM3 (Metabotropic glutamate receptor 3): listed by CellPhoneDB v5; Signaling by Glutamate; ligand-receptor
21. GRM4 (Metabotropic glutamate receptor 4): listed by CellPhoneDB v5; Signaling by Glutamate; ligand-receptor
22. GRM5 (Metabotropic glutamate receptor 5): listed by CellPhoneDB v5; Signaling by Glutamate; ligand-receptor
23. GRM6 (Metabotropic glutamate receptor 6): listed by CellPhoneDB v5; Signaling by Glutamate; ligand-receptor
24. GRM7 (Metabotropic glutamate receptor 7): listed by CellPhoneDB v5; Signaling by Glutamate; ligand-receptor
25. GRM8 (Metabotropic glutamate receptor 8): listed by CellPhoneDB v5; Signaling by Glutamate; ligand-receptor

Ligand: Glutamate (made or released through SLC1A2+GLS2)